Reaction: Hexadecenoyl-ACP (MNXM162372) + H2O (WATER) = (3R)-3-Hydroxypalmitoyl-[acyl-carrier protein] (MNXM733097)
Not balanced or not checked.

The same reaction in each source database:
- ModelSEED: 2 H+ + R-3-hydroxypalmitoyl-acyl-carrierprotein- = H2O + Hexadecenoyl-ACP

Names: (3R)-3-Hydroxypalmitoyl-[acyl-carrier-protein] hydro-lyase; HHDHL7

Source identifiers: ModelSEED rxn13840
MetaNetX MNXR137757
